MNXR136723: reaction in the MetaNetX namespace

Reaction: S-(Indolylmethylthiohydroximoyl)-L-cysteine (MNXM735008) = (Z)-indolylmethyl desulfoglucosinolate (MNXM737560)
Not balanced or not checked.
Compounds:
- S-(Indolylmethylthiohydroximoyl)-L-cysteine (MNXM735008; chebi:80546), C13H15N3O3S, charge 0, SMILES N[C@@H](CS/C(CC1=CNC2=C1C=CC=C2)=N\O)C(=O)O
- (Z)-indolylmethyl desulfoglucosinolate (MNXM737560; chebi:136527), C16H20N2O6S, charge 0, SMILES OC[C@H]1O[C@@H](S/C(CC2=CNC3=CC=CC=C23)=N\O)[C@H](O)[C@@H](O)[C@@H]1O
EC numbers: 4.4.1.-

The same reaction in each source database:
- ModelSEED rxn11706: S-(Indolylmethylthiohydroximoyl)-L-cysteine = Indolylmethyl-desulfoglucosinolate
